3-epi-6-Deoxocathasterone (cpd14967) in ModelSEED biochemistry

formula C28H50O2, charge 0, mass 418.0; SMILES CC(C)[C@H](C)C[C@H](O)[C@@H](C)[C@H]1CC[C@H]2[C@@H]3CC[C@H]4C[C@H](O)CC[C@]4(C)[C@H]3CC[C@]12C; InChIKey ZHZKWZJLUNXOSN-LOCIZFEWSA-N

Synonyms: (22S,24R)-5alpha-ergostane-3alpha,22-diol; (3alpha,5alpha,22S,24R)-ergostane-3,22-diol

KEGG C16251; MetaCyc CPD-12493; ChEBI 59410

Consumed in:
- 3-epi-6-Deoxocathasterone => 6-Deoxotyphasterol (rxn11688, EC 1.14.13.-, 1.14.13.112)
- 3-epi-6-Deoxocathasterone => 2 H+ + 22alpha-Hydroxy-5alpha-campestan-3-one (rxn15702)
- NADPH + O2 + H+ + 3-epi-6-Deoxocathasterone => H2O + NADP + 6-Deoxotyphasterol (rxn21916, EC 1.14.13.-)
- H2O + 3-epi-6-Deoxocathasterone <=> 2 H+ + 6-Deoxotyphasterol (rxn33025, EC 1.14.-.-)
- O2 + 3-epi-6-Deoxocathasterone + Reduced flavin <=> H2O + H+ + Flavin + 6-Deoxotyphasterol (rxn44165)
- 3-epi-6-Deoxocathasterone + Acceptor <=> 22alpha-Hydroxy-5alpha-campestan-3-one + Donor-H2 (rxn47810, EC 1.1.99.M2)
- O2 + 3-epi-6-Deoxocathasterone + reduced [NADPH--hemoprotein reductase] <=> H2O + H+ + 6-Deoxotyphasterol + oxidized [NADPH--hemoprotein reductase] (rxn49784)